Dimethylallyl diphosphate biosynthesis in Corynebacterium glutamicum (strain R)

Class: Isoprenoid biosynthesis

Sub-pathway: dimethylallyl diphosphate from (2E)-4-hydroxy-3-methylbutenyl diphosphate
Step 1 of 1: 4-hydroxy-3-methylbut-2-enyl diphosphate reductase, gene ispH (cgR_1109), UniProt A4QCY9, EC 1.17.7.4
  isopentenyl diphosphate + 2 oxidized [2Fe-2S]-[ferredoxin] + H2O = (2E)-4-hydroxy-3-methylbut-2-enyl diphosphate + 2 reduced [2Fe-2S]-[ferredoxin] + 2 H(+) [RHEA:24488]
  dimethylallyl diphosphate + 2 oxidized [2Fe-2S]-[ferredoxin] + H2O = (2E)-4-hydroxy-3-methylbut-2-enyl diphosphate + 2 reduced [2Fe-2S]-[ferredoxin] + 2 H(+) [RHEA:24825]
  Cofactors: [4Fe-4S] cluster
  Evidence for the pathway: by sequence model

Sub-pathway: dimethylallyl diphosphate from isopentenyl diphosphate
Step 1 of 1: Isopentenyl-diphosphate Delta-isomerase, gene idi (cgR_2177), UniProt A4QG13, EC 5.3.3.2
  isopentenyl diphosphate = dimethylallyl diphosphate [RHEA:23284]
  Cofactors: Mg(2+), Mn(2+)
  Location: Cytoplasm
  Evidence for the pathway: by sequence model
